Organisms with evidence: Arabidopsis thaliana, Populus trichocarpa
Source: MetaCyc

Steps:
1. methyl (indol-3-yl)acetate + H2O => H+ + (indol-3-yl)acetate + methanol (EC 3.1.1.1)
   enzyme: methyl indole-3-acetate methylesterase, gene not recorded; inhibited by Cu2+, Fe2+, Fe3+, Zn2+
   enzyme: methyl indole-3-acetate methylesterase [Arabidopsis thaliana], encoded by MES17
   follows step 2
2. S-adenosyl-L-methionine + (indol-3-yl)acetate => methyl (indol-3-yl)acetate + S-adenosyl-L-homocysteine (EC 2.1.1.278)
   enzyme: indole-3-acetate carboxyl methyltransferase, gene not recorded
   enzyme: indole-3-acetate carboxyl methyltransferase, gene not recorded; activated by Zn2+, K+; inhibited by Cu2+, Mn2+, Fe2+
   enzyme: indole-3-acetate carboxyl methyltransferase [Populus trichocarpa], encoded by IAMT1
   enzyme: indole-3-acetate carboxyl methyltransferase [Arabidopsis thaliana], encoded by IAMT1

Genes (2): MES17, IAMT1

The pathway described above is: methyl indole-3-acetate interconversion

Identifier: PWY-6303
Synonyms: MeIAA interconversion; Methyl IAA biosynthesis; methyl indole-3-acetic acid interconversion
Pathway class: Auxin Biosynthesis; Metabolite Interconversion
Linked pathways: (indol-3-yl)acetate -> indole-3-acetate biosynthesis II
Expected taxonomic range: Embryophyta
